Prkag1, protein kinase, AMP-activated, gamma 1 non-catalytic subunit (Mus musculus)
============================================================

Lipid-related gene in the LIPID MAPS Proteome Database (LMP001783). Gene ID 19082. UniProt O54950.

Synonyms: AA571379; BB036179; Prkaac
Map Location: 15 F1 15 54.73 cM
Function: AMP/ATP-binding subunit of AMP-activated protein kinase (AMPK), an energy sensor protein kinase that plays a key role in regulating cellular energy metabolism. In response to reduction of intracellular ATP levels, AMPK activates energy-producing pathways and inhibits energy-consuming processes: inhibits protein, carbohydrate and lipid biosynthesis, as well as cell growth and proliferation. AMPK acts via direct phosphorylation of metabolic enzymes, and by longer-term effects via phosphorylation of transcription regulators. Also acts as a regulator of cellular polarity by remodeling the actin cytoskeleton; probably by indirectly activating myosin. Gamma non-catalytic subunit mediates binding to AMP, ADP and ATP, leading to activate or inhibit AMPK: AMP-binding results in allosteric activation of alpha catalytic subunit (PRKAA1 or PRKAA2) both by inducing phosphorylation and preventing dephosphorylation of catalytic subunits. ADP also stimulates phosphorylation, without stimulating already phosphorylated catalytic subunit. ATP promotes dephosphorylation of catalytic subunit, rendering the AMPK enzyme inactive (By similarity). {ECO:0000250}.
Ptm: Phosphorylated by ULK1 and ULK2; leading to negatively regulate AMPK activity and suggesting the existence of a regulatory feedback loop between ULK1, ULK2 and AMPK. {ECO:0000269 PubMed:21460634}.
Similarity: Belongs to the 5'-AMP-activated protein kinase gamma subunit family. {ECO:0000305}.
Similarity: Contains 4 CBS domains. {ECO:0000255 PROSITE- ProRule:PRU00703}.
Subunit: AMPK is a heterotrimer of an alpha catalytic subunit (PRKAA1 or PRKAA2), a beta (PRKAB1 or PRKAB2) and a gamma non- catalytic subunits (PRKAG1, PRKAG2 or PRKAG3). Interacts with FNIP1 and FNIP2 (By similarity). {ECO:0000250}.
KEGG pathways: AMPK signaling pathway; FoxO signaling pathway; Non-alcoholic fatty liver disease (NAFLD); Oxytocin signaling pathway
GO function: ADP binding (ISS); AMP-activated protein kinase activity (TAS); AMP binding (ISS); ATP binding (ISS)
GO process: fatty acid biosynthetic process (IEA); positive regulation of gene expression (IEA); protein heterooligomerization (IEA); regulation of catalytic activity (IEA)
GO component: AMP-activated protein kinase complex (ISS); cytosol (TAS); extracellular vesicular exosome (IEA); nucleus (IDA)
Domains: CBS domain